# (GlcNAc)2 (Man)4 (Asn)1
KEGG glycan G00231

Properties:
- Mass: 1055 (Asn)
- Composition: (GlcNAc)2 (Man)4 (Asn)1
